Effect of environmental pollution on immune evasion checkpoints of SARS-CoV-2
The effect of environmental pollution on immune evasion checkpoints of SARS-CoV-2. Ayse Basak Engin, et al. Environ Toxicol Pharmacol. 2021 Jan;81:103520-103520. PMC7580701, F1

Possible checkpoints that suppress the immune response of patients who are co-exposed to environmental pollution and SARS-CoV-2 aerosol.Airway innate immune cells, such as epithelial cells, DCs and pulmonary macrophages, function at different stages of SARS-CoV-2 infection. Both xenobiotic and virus act as AhR ligands in individuals exposed to aerosol effect, which contains various environmental pollutants and SARS-CoV-2. While xenobiotics pass through the plasma membrane by passive diffusion, SARS-CoV-2 binds to ACE2 and enters into cell, thereby both form a ligand-receptor complex with AhR ("double-hit hypothesis"). After this complex is transported to nucleus, it heterodimerizes with its partner ARNT and genomic pathway is activated. This initiates the "Systemic AhR Activation Syndrome" (SAAS) via multiple AhR signaling pathways. SARS-CoV-2 blocks the production of type 1 IFNs and binding to the IFNARs, thus directly antagonizes the actions of ISG. Delayed IFN-I signaling results in excess virus replication in the epithelial cells and leads to severe complications. AhR activation by xenobiotic ligands and SARS-CoV-2 increases the expression of the IDO1 in DCs. Increase in IDO1 activity results in the production of immunosuppressive tryptophan metabolites via kynurenine pathway. The AhR-IL-6 STAT3 pathway induces the differentiation of naïve CD4+ T cells toward Th17 cells, while inhibiting Treg cells, leading to Treg/Th17 imbalance and SARS-CoV-2 immune evasion. Persistence of the inflammatory vicious circle and the IDO1-kynurenine-AhR pathway hyperactivation culminate with cytokine storm. The intensity of AhR activation, and AhR/IL-22 signaling pathway may enhance the thromboembolism and fibrosis in multiple organs (Abbreviations: ACE2: Angiotensin-converting enzyme 2; Aer: Aerosol; AhR: Aryl hydrocarbon receptor; ARNT: AhR nuclear translocator protein; DC: Dendritic cell; DRE: Dioxin responsive element; Foxp3: Forkhead box P3+; HAHs: Halogenated Aromatic Hydrocarbons; HSP90: Chaperone 90-kDa heat shock protein; IDO1: Indolamine 2,3-dioxygenase 1; IFNγ: Interferon-gamma, Type III Interferon; IFNAR: Interferon alpha and beta receptors; IFNLR: Interferon lambda receptor, Type III IFN receptor; IL-6: Interleukin-6; ISG: Interferon-1 stimulated gene; IT-checkpoint: Immune tolerance checkpoints; Kyn: Kynurenine; PAHs: Polycyclic aromatic hydrocarbons; SAAS: Systemic AhR Activation Syndrome; SARS-CoV-2: Severe acute respiratory syndrome coronavirus 2; SRC: HSP90 co-chaperone kinase (stress-regulated client protein); STAT3: Signal transducers and activators of transcription 3; TMPRSS: Transmembrane protease serine 2; Treg: T regulatory cell; Trp: Tryptophan; Type1 IFNs: Interferon alpha and beta; XRE: Xenobiotic response element).

Candidate Homo sapiens genes, from OCR of the figure and alias matching: TMPRSS2, AHR, ACE2, IFNG, IDO1, FOXP3, STAT3
